Rufy4: innate immunity interactions
Curated in InnateDB. Organism: Mus musculus.

- Stat4 interacts with Rufy4 (transcriptional regulation; Rufy4 dna). chromatin immunoprecipitation array, CD4-positive helper T cell, PMID 19710469